4-aminophenol degradation

Organisms with evidence: Rhizobium sp. MTP-10005, Paraburkholderia phenoliruptrix, Corynebacterium glutamicum ATCC 13032, Rhodococcus opacus, Rhodococcus jostii RHA1, Cupriavidus pinatubonensis JMP134, Sphingobium indicum, Pseudomonas knackmussii, Pseudomonas sp. P51, Sphingobium chlorophenolicum, Hydrogenophaga intermedia
Source: MetaCyc
The source copy stores no step order; order and directions below are inferred from shared metabolites.

Identifier: PWY-7081
Synonyms: 4-aminophenol degradation,4-hydroxyaniline degradation
Pathway class: Aromatic Compound Degradation
Expected taxonomic range: Pseudomonadota

Reactions in order:
1. 4-aminophenol + H2O + H+ => hydroquinone + ammonium (EC 3.5.4.-; RXN-13560)
   enzyme: benzene-1,4-diol synthase, gene not recorded
2. hydroquinone => hydroxyquinol (RXN-13561)
   enzyme: 1,2,4-benzenetriol synthase, gene not recorded
3. hydroxyquinol + oxygen => 2 H+ + 2-maleylacetate (EC 1.13.11.37; RXN-10137)
   enzyme: hydroxyquinol 1,2-dioxygenase [Rhizobium sp. MTP-10005], encoded by graB (A1IIX3); cofactors: Fe3+
   enzyme: 1,2,4-trihydroxybenzene 1,2-dioxygenase [Burkholderia phenoliruptrix], encoded by tftH (Q45076)
   enzyme: hydroxyquinol 1,2-dioxygenase [Corynebacterium glutamicum], encoded by Cgl3056, Cgl1160
   enzyme: 1,2,4-trihydroxybenzene 1,2-dioxygenase, gene not recorded; inhibited by EDTA, 2,2'-dipyridyl, azide, o-phenanthroline, Ag+, Hg2+, Mg2+
   enzyme: hydroxyquinol 1,2-dioxygenase [Rhodococcus opacus], encoded by npcC (Q6F4M7)
   enzyme: hydroxyquinol 1,2-dioxygenase [Rhodococcus jostii], encoded by tsdC (Q0SFL8)
   enzyme: 1,2,4-trihydroxybenzene 1,2-dioxygenase, encoded by pnpC (C6FI44)
4. 2-maleylacetate + NAD(P)H + H+ => 3-oxoadipate + NAD(P)+ (EC 1.3.1.32; MALEYLACETATE-REDUCTASE-RXN)
   enzyme: maleylacetate reductase, encoded by pnpE (C1I208)
   enzyme: maleylacetate reductase [Burkholderia phenoliruptrix], encoded by tftE (Q45072)
   enzyme: 2-maleylacetate reductase [Ralstonia eutropha], encoded by tcpD (Q471H8)
   enzyme: maleylacetate reductase [Sphingobium japonicum], encoded by linF (SJA_C2-04820)
   enzyme: 2-maleylacetate reductase, encoded by clcE
   enzyme: maleylacetate reductase [Pseudomonas knackmussii], encoded by clcE (O30847)
   enzyme: maleylacetate reductase [Ralstonia eutropha], encoded by tfdFI (Reut_D6463)
   enzyme: maleylacetate reductase [Corynebacterium glutamicum], encoded by Cgl1159 (Q8NR93), Cgl3057 (Q8NL91)
   enzyme: maleylacetate reductase [Rhizobium sp. MTP-10005], encoded by graC (A1IIX4)
   enzyme: maleylacetate reductase [Rhodococcus jostii], encoded by tsdD (Q0SFL7)
   enzyme: maleylacetate reductase [Rhodococcus opacus], encoded by macA (O84992)
   enzyme: 2-maleylacetate reductase [Pseudomonas sp. P51], encoded by tcbF (P27101)
   enzyme: maleylacetate reductase [Sphingobium chlorophenolicum], encoded by pcpE (Q8KN40)
   enzyme: 2-maleylacetate reductase [Hydrogenophaga intermedia], encoded by MAR

Genes (21): graB, tftH, Cgl3056, Cgl1160, npcC, tsdC, pnpC, pnpE, tftE, tcpD, linF, clcE, tfdFI, Cgl1159, graC, tsdD, macA, tcbF, pcpE, Cgl3057, MAR
